Pentose phosphate pathway in Variovorax paradoxus (strain S110)

Class: Carbohydrate degradation

Sub-pathway: D-glyceraldehyde 3-phosphate and beta-D-fructose 6-phosphate from D-ribose 5-phosphate and D-xylulose 5-phosphate (non-oxidative stage)
Step 2 of 3: Transaldolase, gene tal (Vapar_1102), UniProt C5CPN2, EC 2.2.1.2
  D-sedoheptulose 7-phosphate + D-glyceraldehyde 3-phosphate = D-erythrose 4-phosphate + beta-D-fructose 6-phosphate [RHEA:17053]
  Location: Cytoplasm
  Function: Transaldolase involved in the non-oxidative phase in the pentose phosphate pathway. Catalyzes the reversible conversion of sedoheptulose-7-phosphate and D-glyceraldehyde 3-phosphate into erythrose-4-phosphate and beta-D-fructose 6-phosphate. Transaldolase is important for the balance of metabolites in the pentose-phosphate pathway.
  Evidence for the pathway: by sequence model
